ABC transporter ferrichrome (TC 3.A.1.14.3)

Functional roles, each with the reactions it catalyses.

Ferric hydroxamate ABC transporter (TC 3.A.1.14.3), ATP-binding protein FhuC
  H2O [inside] + ATP [inside] + Ferrichrome [outside] => ADP [inside] + Phosphate [inside] + H+ [inside] + Ferrichrome [inside] (rxn05188)
Ferric hydroxamate ABC transporter (TC 3.A.1.14.3), periplasmic substrate binding protein FhuD
  H2O [inside] + ATP [inside] + Ferrichrome [outside] => ADP [inside] + Phosphate [inside] + H+ [inside] + Ferrichrome [inside] (rxn05188)
Ferric hydroxamate ABC transporter (TC 3.A.1.14.3), permease component FhuB
  H2O [inside] + ATP [inside] + Ferrichrome [outside] => ADP [inside] + Phosphate [inside] + H+ [inside] + Ferrichrome [inside] (rxn05188)
Ferrichrome transport system permease protein fhuG
  H2O [inside] + ATP [inside] + Ferrichrome [outside] => ADP [inside] + Phosphate [inside] + H+ [inside] + Ferrichrome [inside] (rxn05188)

Class: Membrane Transport > ABC transporters